ModelSEED biochemistry: compounds

6-phospho-D-mannonate (cpd34867): formula C6H10O10P, charge -3, mass 273.113; SMILES O=C([O-])[C@@H](O)[C@@H](O)[C@H](O)[C@H](O)COP(=O)([O-])[O-]; InChIKey BIRSGZKFKXLSJQ-MBMOQRBOSA-K; synonyms D-mannonate 6-phosphate; MetaCyc CPD-19600
tsukubadiene (cpd34868): formula C20H32, charge 0, mass 272.473; SMILES C/C1=C/C[C@H]2C(C)(C)CC[C@]2(C)/C=C2\[C@@H](CC[C@@H]2C)C1; InChIKey JZGOFJIAHJJJDK-ICZJPRMTSA-N; synonyms (1S,3aS,7aS,10aR)-1,5,8,8,10a-pentamethyl-2,3,3a,4,7,7a,8,9,10,10a-decahydro-1H-dicyclopenta[a,d][9]annulene; MetaCyc CPD-20078; ChEBI 137528; reaction: Geranylgeranyl diphosphate <=> PPi + tsukubadiene (rxn46561)
(S)-3-hexanylhexane-2,5-dione (cpd34869): formula C12H22O2, charge 0, mass 198.305; SMILES CCCCCC[C@@H](CC(C)=O)C(C)=O; InChIKey NJPUBZOWBDYCLW-LBPRGKRZSA-N; MetaCyc CPD-17000; reaction: Pyruvate + H+ + (E)-dec-3-en-2-one => CO2 + (S)-3-hexanylhexane-2,5-dione (rxn45133)
(13Z)-heptacos-13-ene (cpd34870): formula C27H54, charge 0, mass 378.724; SMILES CCCCCCCCCCCC/C=C\CCCCCCCCCCCCC; InChIKey CXWCGEWKUWAPOE-RFBIWTDZSA-N; MetaCyc CPD-19852; reaction: 3-dodecyl-4-tridecyloxetan-2-one => CO2 + (13Z)-heptacos-13-ene (rxn47196)
FQD (cpd34872): formula C24H21N5O4, charge 0, mass 443.461; SMILES C[C@H]1C(=O)N2c3ccccc3[C@@]3(O)C[C@@H]4C(=O)N[C@](C)(c5nc6ccccc6c(=O)n54)N1[C@@H]23; InChIKey YYLAARMDRFESOL-CVAYNVNESA-N; synonyms fumiquinazoline D; MetaCyc CPD-16972; reaction: fumiquinazoline C <=> FQD (rxn43852)
2-chloro-6-nitrotoluene (cpd34873): formula C7H6ClNO2, charge 0, mass 171.583; SMILES Cc1c(Cl)cccc1[N+](=O)[O-]; InChIKey XCSNRORTQRKCHB-UHFFFAOYSA-N; synonyms 1-chloro-2-methyl-3-nitrobenzene; 3-chloro-2-methylnitrobenzene; 6,2-chloronitrotoluene; 6-chloro-2-nitrotoluene; MetaCyc CPD-18115; ChEBI 142281; reaction: NADH + O2 + H+ + 2-chloro-6-nitrotoluene => NAD + Nitrite + 4-chloro-3-methylcatechol (rxn44872)
N-(2,3-dihydroxyhexacosanoyl)-(4S)-hydroxysphinganine (cpd34874): formula C44H89NO6, charge 0, mass 728.19; SMILES CCCCCCCCCCCCCCCCCCCCCCC[C@@H](O)[C@H](O)C(=O)N[C@@H](CO)[C@H](O)[C@H](O)CCCCCCCCCCCCCC; InChIKey IMHKEXOLDHXQAG-SUUDYLNVSA-N; synonyms (2S,3R)-2,3-dihydroxy-N-[(2S,3S,4R)-1,3,4-trihydroxyoctadecan-2-yl]hexacosanamide; N-(2,3-dihydroxyhexacosanoyl)-(4S)-4-hydroxysphinganine; N-(2,3-dihydroxyhexacosanoyl)-phytoceramide; Cer(t18:0/26:0(2,3-OH)); Ceramide D (C26); an N-(2,3-dihydroxyhexacosanoyl)-(4R)-hydroxysphinganine; cer4_26; ceramide D (C26); MetaCyc CPD-16361; ChEBI 60384; reaction: H2O + N-(2,3-dihydroxyhexacosanoyl)-(4S)-hydroxysphinganine + 2 Fe(III)-[cytochrome b5] <=> O2 + 2 H+ + N-(2-hydroxyhexacosanyl)-(4R)-hydroxysphinganine + 2 Fe(II)-[cytochrome b5] (rxn50221)
blumenin (cpd34877): formula C25H39O13, charge -1, mass 547.575; SMILES CC1=CC(=O)CC(C)(C)[C@H]1CC[C@@H](C)OC1O[C@H](CO)[C@@H](O)[C@H](O)[C@H]1OC1O[C@H](C(=O)[O-])[C@@H](O)[C@H](O)[C@H]1O; InChIKey NRHLRVSITHEZFV-DWXMLGCLSA-M; synonyms blumenol C 9-O-(2'-O-beta-glucuronosyl)-beta-glucoside; blumenol C 9-O-(2'-glucuronosyl)glucoside; MetaCyc CPD-21248
urolithin D (cpd34879): formula C13H8O6, charge 0, mass 260.203; SMILES O=c1oc2c(O)c(O)ccc2c2cc(O)c(O)cc12; InChIKey NEZDQSKPNPRYAW-UHFFFAOYSA-N; MetaCyc CPD-20715; reaction: Donor-H2 + urolithin M5 <=> H2O + Acceptor + urolithin D (rxn46294)
(10R)-methylhexadecanoate (cpd34880): formula C17H33O2, charge -1, mass 269.446; SMILES CCCCCC[C@@H](C)CCCCCCCCC(=O)[O-]; InChIKey ITFOCFQAVPXNEV-MRXNPFEDSA-M; synonyms (10R)-methylpalmitate; MetaCyc CPD-19643
cardiolipin (tetrahexadec-9-enoyl, n-C16:1) (cpd34881): formula C73H132O17P2, charge -2, mass 1343.783; SMILES CCCCCC/C=C/CCCCCCCC(=O)OC[C@H](COP(=O)([O-])OCC(O)COP(=O)([O-])OC[C@@H](COC(=O)CCCCCCC/C=C/CCCCCC)OC(=O)CCCCCCC/C=C/CCCCCC)OC(=O)CCCCCCC/C=C/CCCCCC; InChIKey UYSHBKYVDAZLKJ-FADMWBLTSA-L; MetaCyc CPD-19674
cardiolipin (1,3-palmitoyl, 2,4-cis-vaccenoyl) (cpd34882): formula C77H144O17P2, charge -2, mass 1403.922; SMILES CCCCCC/C=C\CCCCCCCCCC(=O)O[C@H](COC(=O)CCCCCCCCCCCCCCC)COP(=O)([O-])OCC(O)COP(=O)([O-])OC[C@@H](COC(=O)CCCCCCCCCCCCCCC)OC(=O)CCCCCCCCC/C=C\CCCCCC; InChIKey JUCXSYKLUQLDIW-KGVAMPRLSA-L; synonyms cardiolipin (1,3-bispalmitoyl, 2,4-bis-cis-vaccenoyl); MetaCyc CPD-18374
sisomicin 2''-phosphate (cpd34885): formula C19H41N5O10P, charge 3, mass 530.534; SMILES C[NH2+][C@@H]1[C@@H](OP(=O)([O-])[O-])[C@H](O[C@@H]2[C@@H](O)[C@H](O[C@H]3OC(C[NH3+])=CC[C@H]3[NH3+])[C@@H]([NH3+])C[C@H]2[NH3+])OC[C@]1(C)O; InChIKey OVOHVJVZOJPCOH-YLCAPIJQSA-Q; synonyms sisomycin 2''-phosphate; MetaCyc CPD-18052; reaction: GTP + sisomicin <=> GDP + H+ + sisomicin 2''-phosphate (rxn45517)
phenyl cobamide (cpd34886): formula C69H96CoN16O18P, charge 0, mass 1527.517; SMILES CC1=C2[N]3[C@H]([C@H](CC(N)=O)[C@@]2(C)CCC(=O)NC[C@@H](C)OP(=O)([O-])O[C@H]2[C@@H](O)[C@@H](Oc4ccccc4)O[C@@H]2CO)[C@]2(C)[N+]4=C(C(C)=C5[N+]6=C(C=C7[N+](=C1[C@@H](CCC(N)=O)C7(C)C)[Co-2]364[CH2][C@H]1O[C@@H](n3cnc4c(N)ncnc43)[C@H](O)[C@@H]1O)[C@@H](CCC(N)=O)[C@]5(C)CC(N)=O)[C@@H](CCC(N)=O)[C@]2(C)CC(N)=O; InChIKey MTJJDWILSSAWFJ-SVTOEGCSSA-N; synonyms phenyl-Cobeta-adenosylcobamide; MetaCyc CPD-20844; reaction: H2O + phenyl cobamide 5'-phosphate <=> Phosphate + phenyl cobamide (rxn44640)
8-benzyl-2-[(4-fluorophenyl)methyl]-6-(4-hydroxyphenyl)-7H-imidazo[1,2-a]pyrazin-3-one, (cpd34888): formula C26H20FN3O2, charge 0, mass 425.461; SMILES Oc1ccc(-c2cn3c(O)c(Cc4ccc(F)cc4)nc3c(Cc3ccccc3)n2)cc1; InChIKey MEMQQZHHXCOKGG-UHFFFAOYSA-N; synonyms 8-benzyl-2-[(4-fluorophenyl)methyl]-6-(4-hydroxyphenyl)-7H-imidazo[1,2-a]pyrazin-3-one; coelenterazine f; MetaCyc CPD-20231
1-buten-3-ol (cpd34890): formula C4H8O, charge 0, mass 72.107; SMILES C=CC(C)O; InChIKey MKUWVMRNQOOSAT-UHFFFAOYSA-N; synonyms but-1-en-3-ol; MetaCyc CPD-19062; reaction: NADPH + O2 + H+ + 1-methyl-1-propanol => 2 H2O + NADP + 1-buten-3-ol (rxn41646)
avenacin A-2 (cpd34891): formula C54H80O21, charge 0, mass 1065.213; SMILES C[C@]1(CO)[C@@H]2CC[C@]3(C)[C@H](C[C@H]4O[C@]45[C@@H]4C[C@@](C)(C=O)[C@@H](OC(=O)c6ccccc6)C[C@]4(C)[C@@H](O)C[C@]53C)[C@@]2(C)CC[C@@H]1O[C@@H]1OC[C@H](O[C@@H]2O[C@H](CO)[C@@H](O)[C@H](O)[C@H]2O)[C@H](O)[C@H]1O[C@@H]1O[C@H](CO)[C@@H](O)[C@H](O)[C@H]1O; InChIKey WFOVENUXZAPSIJ-TZLKGKMXSA-N; MetaCyc CPD-16599; reaction: benzenecarboxylic acid beta-D-glucose ester + des-acyl avenacin A <=> D-Glucose + avenacin A-2 (rxn46595)
linalyl 6-O-alpha-L-arabinopyranosyl- beta-D-glucopyranoside (cpd34892): formula C21H36O10, charge 0, mass 448.509; SMILES C=CC(C)(CCC=C(C)C)O[C@@H]1O[C@H](CO[C@@H]2OC[C@H](O)[C@H](O)[C@H]2O)[C@@H](O)[C@H](O)[C@H]1O; InChIKey OKNPZRJNRSGKME-AVIYVUCBSA-N; synonyms linalyl beta-vicianoside; MetaCyc CPD-14742; reaction: H2O + linalyl 6-O-alpha-L-arabinopyranosyl- beta-D-glucopyranoside => Vicianose + Linalools (rxn46870)
10-decarboxymethyl, 10-hydroxyaclacinomycin A (cpd34893): formula C40H52NO14, charge 1, mass 770.849; SMILES CC[C@@]1(O)C[C@H](O[C@H]2C[C@H]([NH+](C)C)[C@H](O[C@H]3C[C@H](O)[C@H](O[C@H]4CCC(=O)[C@H](C)O4)[C@H](C)O3)[C@H](C)O2)c2c(cc3c(c2O)C(=O)c2c(O)cccc2C3=O)C1O; InChIKey OQDCVONZQOVIMP-HERTZNLPSA-O; MetaCyc CPD-15786; reaction: O2 + H+ + Donor-H2 + 15-demethoxy-aclacinomycin A <=> H2O + CO2 + Acceptor + 10-decarboxymethyl, 10-hydroxyaclacinomycin A (rxn46028)
sucrose-2-(6-methyl)heptanoate (cpd34895): formula C20H36O12, charge 0, mass 468.497; SMILES CC(C)CCCCC(=O)O[C@H]1[C@@H](O[C@]2(CO)O[C@H](CO)[C@@H](O)[C@@H]2O)O[C@H](CO)[C@@H](O)[C@@H]1O; InChIKey HRZUEIVCQIXGIW-OASARBKBSA-N; synonyms 2-(6-methyl)heptanoyl-sucrose; MetaCyc CPD-20289
3-mercaptobutanoate (cpd34896): formula C4H7O2S, charge -1, mass 119.158; SMILES CC(S)CC(=O)[O-]; InChIKey RQPNXPWEGVCPCX-UHFFFAOYSA-M; synonyms 3-mercaptobutanoic acid; 3-mercaptobutyrate; 3-thiobutanoic acid; 3-thiobutyric acid; MetaCyc CPD-16592
oleandocetine (cpd34899): formula C41H68NO15, charge 1, mass 813.978; SMILES CO[C@H]1C[C@H](O[C@H]2[C@H](C)[C@@H](O[C@@H]3O[C@H](C)C[C@H]([NH+](C)C)[C@H]3OC(C)=O)[C@@H](C)C[C@@]3(CO3)C(=O)[C@H](C)[C@@H](OC(C)=O)[C@@H](C)[C@@H](C)OC(=O)[C@@H]2C)O[C@@H](C)[C@@H]1OC(C)=O; InChIKey LQCLVBQBTUVCEQ-QTFUVMRISA-O; synonyms oleandomycin triacetate; oleandomycin triacetyl ester; triacetyloleandomycin; troleandomycin; MetaCyc CPD-20496
10,2'-dihydroxy-4',5'-methylenedioxy-isoflav-8-ene-7-one (cpd34900): formula C16H16O6, charge 0, mass 304.299; SMILES O=C1C=C2OC[C@@H](c3cc4c(cc3O)OCO4)CC2(O)CC1; InChIKey DUJVBDSKLQCGPH-XUOZKRPMSA-N; MetaCyc CPD-17504; reaction: 2 NADPH + O2 + 2 H+ + 7,2'-dihydroxy-4',5'-methylenedioxyisoflavan => H2O + 2 NADP + 10,2'-dihydroxy-4',5'-methylenedioxy-isoflav-8-ene-7-one (rxn45824)
(3R,4R)-3-[(1R)-1-hydroxy-6-methylheptyl]-4-(hydroxymethyl)oxolan-2-one (cpd34906): formula C13H24O4, charge 0, mass 244.33; SMILES CC(C)CCCC[C@@H](O)[C@@H]1C(=O)OC[C@H]1CO; InChIKey XRKZVXDFKCVICZ-IJLUTSLNSA-N; synonyms SCB1; MetaCyc CPD-19918; reaction: NADP + (3R,4R)-3-[(1R)-1-hydroxy-6-methylheptyl]-4-(hydroxymethyl)oxolan-2-one <=> NADPH + H+ + 2-isocapryloyl-3R-hydroxymethyl-gamma-butyrolactone (rxn47926)
nannochelin B (cpd34907): formula C37H44N4O13, charge -2, mass 752.774; SMILES COC(=O)[C@H](CCCCN(O)C(=O)/C=C/c1ccccc1)NC(=O)CC(O)(CC(=O)N[C@@H](CCCCN(O)C(=O)/C=C/c1ccccc1)C(=O)[O-])C(=O)[O-]; InChIKey MSIKUOJWOBZEKW-UYXGXLLSSA-L; MetaCyc CPD-21043
2-(3-phenylpropanamido)acetate (cpd34908): formula C11H12NO3, charge -1, mass 206.221; SMILES O=C([O-])CNC(=O)CCc1ccccc1; InChIKey YEIQSAXUPKPPBN-UHFFFAOYSA-M; synonyms N-(3-phenylpropanoyl)glycine; phenylpropionylglycine; MetaCyc CPD-16822; reaction: Glycine + 3-phenylpropionyl-CoA <=> CoA + H+ + 2-(3-phenylpropanamido)acetate (rxn47624)
(+)-hedycaryol (cpd34909): formula C15H26O, charge 0, mass 222.37; SMILES C/C1=C/CC/C(C)=C/C[C@@H](C(C)(C)O)CC1; InChIKey SDMLCXJKAYFHQM-OMCWFWFASA-N; synonyms (1E,4E,7S)-germacra-1(10),4-dien-11-ol; (2E,6E)-hedycaryol; MetaCyc CPD-20143; reaction: H2O + Farnesyldiphosphate => PPi + (+)-hedycaryol (rxn41014)
5-methoxy-7-hydroxycoumarin (cpd34911): formula C10H8O4, charge 0, mass 192.171; SMILES COc1cc(O)cc2oc(=O)ccc12; InChIKey IFIRYJJHHOCCHT-UHFFFAOYSA-N; MetaCyc CPD-19825
4-phenyl-1-butanesulfonate (cpd34912): formula C10H13O3S, charge -1, mass 213.271; SMILES O=S(=O)([O-])CCCCc1ccccc1; InChIKey PNLGRFATDRYEGI-UHFFFAOYSA-M; synonyms 4-phenylbutane-1-sulfonate; MetaCyc CPD0-2545
1-propene, 2-chloro- (cpd34913): formula C3H5Cl, charge 0, mass 76.525; SMILES C=C(C)Cl; InChIKey PNLQPWWBHXMFCA-UHFFFAOYSA-N; synonyms 2-chloro-1-propene; 2-chloroprop-1-ene; 2-chloropropene; 2-chloropropylene; beta-chloropropene; beta-chloropropylene; isopropenyl chloride; MetaCyc CPD-16022
mesobiliverdin (cpd34914): formula C33H34N4O6, charge -2, mass 582.655; SMILES C=CC1=C(C)C(=O)N/C1=C\c1[nH]c(/C=C2\N=C(/C=C3\NC(=O)C(CC)=C3C)C(C)=C2CCC(=O)[O-])c(CCC(=O)[O-])c1C; InChIKey COSIETSICFTIJT-BBROENKCSA-L; MetaCyc CPD-17227; reaction: 2 Oxidized-ferredoxins + mesobiliverdin <=> 2 H+ + Biliverdin + 2 Reduced-ferredoxins (rxn40783)
L-histidyl-L-prolylamide (cpd34916): formula C11H19N5O2, charge 2, mass 252.295; SMILES NC(=O)C1CCCN1C(=O)[C@@H]([NH3+])Cc1c[nH]c[nH+]1; InChIKey BVQMQRWLLWQCLL-IENPIDJESA-P; MetaCyc CPD-20641; reaction: H2O + H+ + TRF <=> 5-Oxoproline + L-histidyl-L-prolylamide (rxn46453)
4-demethyl-7-(3-amino-3-carboxypropyl)wyosine (cpd34918): formula C17H22N6O7, charge 0, mass 422.397; SMILES Cc1[nH]c2nc3c(ncn3[C@@H]3O[C@H](CO)[C@@H](O)[C@H]3O)c(=O)n2c1CCC([NH3+])C(=O)[O-]; InChIKey LJPGDRLVCXGOBU-MEUKVILTSA-N; synonyms yW-86; MetaCyc CPD-15399
tunicamine (cpd34920): formula C11H22NO9, charge 1, mass 312.296; SMILES [NH3+][C@H]1C(O)O[C@H](CC(O)[C@H]2O[C@@H](O)[C@H](O)[C@@H]2O)[C@H](O)[C@@H]1O; InChIKey VEIVJIBQYGHAIH-AXBJHQMOSA-O; MetaCyc CPD-19359
bacillithiol-fosfomycin (cpd34921): formula C16H27N2O14PS, charge -2, mass 534.428; SMILES CC(O)C(SC[C@H]([NH3+])C(=O)N[C@H]1[C@@H](O[C@@H](CC(=O)[O-])C(=O)[O-])O[C@H](CO)[C@@H](O)[C@@H]1O)P(=O)([O-])O; InChIKey FVQZBHDUDWCYPF-LBIGFBRHSA-L; MetaCyc CPD-17277; reaction: Fosfomycin + BSH <=> bacillithiol-fosfomycin (rxn44234)